Pathway figure: Impact of substance P receptor antagonism on the serotonin and norepinephrine systems: relevance to the antidepressant/anxiolytic response
Paper: Impact of substance P receptor antagonism on the serotonin and norepinephrine systems: relevance to the antidepressant/anxiolytic response. Pierre Blier, et al. J Psychiatry Neurosci. 2004 May;29(3):208-218. PMC400690, F1

Caption: Fig. 1: Interconnections between serotonin (5-HT) and norepinephrine (NE) neurons in the brain stem and their common projection sites in the forebrain. The pathway from the locus coeruleus to the dorsal raphe is a monosynaptic projection terminating on α1-adrenergic receptors on 5-HT neurons, as depicted. The pathway from the dorsal raphe to the locus coeruleus is composed of an apposition of 3 synapses, with the excitatory 5-HT2A receptor being located on a γ-aminobutyric acid (GABA) interneuron projecting to the NE neurons of the locus coeruleus.8 At the level of the projections of 5-HT neurons, there is an α2-adrenergic receptor, not depicted on the diagram, which exerts a negative feedback action on 5-HT release. The (+) and (–) signs represent excitatory and inhibitory actions, respectively, on the function of the neurons. The firing activity of the neurons is represented by the action potential waves in red on the axons of the neurons.
